Data on one enzyme class from the literature (BRENDA)

Substrates and products:
- CYP99A3 catalyzes consecutive oxidations of the C19 methyl group of the momilactone precursor syn-pimara-7,15-diene to form, sequentially, syn-pimaradien-19-ol, syn-pimaradien-19-al, and syn-pimaradien-19-oate; Oryza sativa [Wang 2011]
- 9beta-pimara-7,15-diene + [reduced NADPH-hemoprotein reductase] + O2 -> 3beta-hydroxy-9beta-pimara-7,15-dien-19,6beta-olide + [oxidized NADPH-hemoprotein reductase] + H2O; Oryza sativa [Shimura 2007]
- syn-pimara-7,15-diene + [reduced NADPH-hemoprotein reductase] + O2 -> syn-pimaradien-19-ol + [oxidized NADPH-hemoprotein reductase] + H2O; Oryza sativa [Wang 2011]
- syn-pimaradien-19-al + [reduced NADPH-hemoprotein reductase] + O2 -> syn-pimaradien-19-oate + [oxidized NADPH-hemoprotein reductase] + H2O; Oryza sativa [Wang 2011]
- syn-pimaradien-19-ol + [reduced NADPH-hemoprotein reductase] + O2 -> syn-pimaradien-19-al + [oxidized NADPH-hemoprotein reductase] + H2O; Oryza sativa [Wang 2011]
- syn-stemod-13(17)-ene + [reduced NADPH-hemoprotein reductase] + O2 -> syn-stemoden-19-ol + [oxidized NADPH-hemoprotein reductase] + H2O (about 4fold lower catalytic efficiency than with syn-pimaradiene, oxidation occurs at C19); Oryza sativa [Wang 2011]
- syn-stemoden-19-al + [reduced NADPH-hemoprotein reductase] + O2 -> syn-stemoden-19-oate + [oxidized NADPH-hemoprotein reductase] + H2O (about 4fold lower catalytic efficiency than with syn-pimaradiene, oxidation occurs at C19); Oryza sativa [Wang 2011]
- syn-stemoden-19-ol + [reduced NADPH-hemoprotein reductase] + O2 -> syn-stemoden-19-al + [oxidized NADPH-hemoprotein reductase] + H2O (about 4fold lower catalytic efficiency than with syn-pimaradiene, oxidation occurs at C19); Oryza sativa [Wang 2011]

KM:
- 0.002 mM for syn-pimara-7,15-diene (pH and temperature not specified in the publication); Oryza sativa [Wang 2011]
- 0.009 mM for syn-stemod-13(17)-ene (pH and temperature not specified in the publication); Oryza sativa [Wang 2011]

kcat:
- 46 s-1 for syn-pimara-7,15-diene (pH and temperature not specified in the publication); Oryza sativa [Wang 2011]
- 49 s-1 for syn-stemod-13(17)-ene (pH and temperature not specified in the publication); Oryza sativa [Wang 2011]

kcat/KM:
- 23000 mM-1 s-1 for syn-pimara-7,15-diene (pH and temperature not specified in the publication); Oryza sativa [Wang 2011]
- 5000 mM-1 s-1 for syn-stemod-13(17)-ene (pH and temperature not specified in the publication); Oryza sativa [Wang 2011]

Function:
- malfunction (the double knockdown of CYP99A2 and CYP99A3 specifically suppresses the elicitor-inducible production of momilactones); Oryza sativa [Shimura 2007]
- physiological function (CYP99A3 acts as a multifunctional diterpene oxidase in momilactone biosynthesis); Oryza sativa [Wang 2011]
- physiological function (CYP99A3 is involved in momilactone biosynthesis); Oryza sativa [Shimura 2007]
- physiological function (the enzyme participates in the momilactone diterpenoids biosynthesis in root); Oryza sativa Japonica Group [Wei 2018]

Source tissue:
- root (tissue-specific expression); Oryza sativa Japonica Group [Wei 2018]

Cloning:
- expressed in Escherichia coli C41 cells; Oryza sativa [Wang 2011]
- expressed in Escherichia coli Rosetta (DE3) cells; Oryza sativa [Shimura 2007]

Enzyme: EC 1.14.14.111: 9beta-pimara-7,15-diene oxidase.
MetaCyc pathways: diterpene phytoalexins precursors biosynthesis
Protein:
- Oryza sativa [Shimura 2007]
- CYP99A3 (Q0JF01); Oryza sativa Japonica Group [Wei 2018]
- CYP99A3 (Q0JF01) (cultivar Nipponbare); Oryza sativa [Wang 2011]
Names used:
- CYP99A3; Oryza sativa [Shimura 2007, Wang 2011]
- OsCYP99A3; Oryza sativa Japonica Group [Wei 2018]

References:
[Shimura 2007] Shimura, K.; Okada, A.; Okada, K.; Jikumaru, Y.; Ko, K.W.; Toyomasu, T.; Sassa, T.; Hasegawa, M.; Kodama, O.; Shibuya, N.; Koga, J.; Nojiri, H.; Yamane, H. Identification of a biosynthetic gene cluster in rice for momilactones (2007), J. Biol. Chem., 282, 34013-34018.
[Wang 2011] Wang, Q.; Hillwig, M.; Peters, R. CYP99A3: Functional identification of a diterpene oxidase from the momilactone biosynthetic gene cluster in rice (2011), Plant J., 65, 87-95.
[Wei 2018] Wei, K.; Chen, H. Global identification, structural analysis and expression characterization of cytochrome P450 monooxygenase superfamily in rice (2018), BMC Genomics, 19, 35.